Possible Homo sapiens genes, matched automatically to the figure's text: ARG1, PTEN, CAT, SEA
Possible Mus musculus genes, matched automatically to the figure's text: Hif1a, Pten, Cat, sea

Caption: Parasitic infections induce the metabolic reprogramming in macrophages. M1 type macrophages can be activated by the infection of intracellular parasites such as T. cruzi, T brucei and L. donovani, which are characterized by glycolysis. However, helminths infection can induce the M2 polarization of macrophage in the chronic stage, which are dominated by fatty acid oxidation and broken of TCA cycle. The SEA of Schistosoma sp. can inactivate PTEN and its downstream pathway, thereby promoting glycolysis and fatty acid oxidation and inducing a mixed but type 2 biased anti-inflammatory response in macrophage. Interestingly, the ESPs of larval E. granulosus can activate the expression of ACOD1, which can encodes the enzyme that catalyzes the cis-aconitate to produce itaconate in the TCA cycle. It is reported that itaconate can inhibit the activity of SDH, thereby leading to the accumulation of succinate. Moreover, the succinate can activate GPR91 to induce the M2 polarization of macrophage through PI3K/HIF-1α pathway. ESPs, excretory/secretory products; SDH, succinodehydrogenase; GPR91, G-protein coupled receptor 91; SEA, soluble egg antigens; CAT, cis-aconitate; HIF-1α, hypoxia-inducible factor 1α; PTEN, phosphatase and tensin homolog; TPL-2, tumor progression locus 2; PPAR-γ, peroxisome proliferator activated receptor-γ.
Paper: Immunometabolism: Towards a Better Understanding the Mechanism of Parasitic Infection and Immunity. Jing-yue Chen, et al. Front Immunol. 2021;12:661241. PMC8191844, F1
Pathway figure: Immunometabolism: Towards a Better Understanding the Mechanism of Parasitic Infection and Immunity
